PSMA3 (proteasome (prosome, macropain) subunit, alpha type, 3)
Signalling relations curated in SPIKE. Organism: Homo sapiens.

- Interacts with: CDKN1A (IP) [PMID 16713569]; BCAR3 (IP) [PMID 17353931]; RERE (IP) [PMID 16713569]; NFKB2 (Y2H) [PMID 14743216, 17145710]; EGR1 (IP) [PMID 16713569]; XRN2 (IP) [PMID 16713569]; ATG5 (Y2H) [PMID 17145710, 17353931]; PNN (IP) [PMID 16713569]; TNFRSF14 (Y2H) [PMID 17145710, 17353931]; PHGDH (IP) [PMID 16713569]; PSMA2 (IP) [PMID 16713569]; MPG (IP) [PMID 17353931]; PRRC2A (IP) [PMID 14667819, 16713569]; GORASP2 (IP) [PMID 16713569]; DEPDC5 (IP) [PMID 16713569]; CSH1 (Y2H) [PMID 17145710]; NR4A2 (IP) [PMID 16713569]; ZNF593 (IP) [PMID 16713569]; PSMA3 (Y2H) [PMID 14733938]; PSMA3 (Y2H) [PMID 14733938]; PSMA4 (IP) [PMID 14733938, 15225636, 16713569]; PSMA7 (IP) [PMID 15225636, 16713569]; PSMA5 (IP) [PMID 16713569]; PSMA6 (IP) [PMID 14733938, 16169070, 16713569]; PSMB4 (IP) [PMID 16713569]
- Interacts with: PSMB5 (Y2H) [PMID 14733938, 17145710]; PSMB6 (IP) [PMID 16713569]; PSMD4 (IP) [PMID 16990800]; PSMC6 (IP) [PMID 16713569]; PSMD13 (IP) [PMID 17353931]; KIAA1549L (Y2H) [PMID 14667819]; CRYAB (IP) [PMID 16713569]; POMP (Y2H) [PMID 17948026]; PSMD6 (Y2H) [PMID 17145710, 17353931]; STX11 (IP) [PMID 16169070, 16713569]; IKBKE (IP) [PMID 17353931]; PAK2 (IP) [PMID 17353931]; PRNP (IP) [PMID 16713569]; EIF1B (Y2H) [PMID 17145710]; PSMA1 (IP) [PMID 14733938, 16713569]; GFI1B (IP) [PMID 16713569]; KLHL8 (IP) [PMID 16713569]; MCC (Y2H) [PMID 17145710]; GNPNAT1 (IP) [PMID 16713569]; NME2 (IP) [PMID 17353931]; HLA-B (IP) [PMID 17353931]; NUP98 (IP) [PMID 16713569]; THUMPD1 (IP) [PMID 16713569]; HHEX [PMID 12826010]; ATN1 (IP) [PMID 16713569]
- Interacts with: SNRPF (IP) [PMID 16169070, 16713569]; SNRPB (IP) [PMID 16169070, 16713569]; FTSJ1 (Y2H) [PMID 17145710, 17353931]; PLK1 (IP) [PMID 16713569]; TFE3 (Y2H) [PMID 17145710]; TRAF6 (Y2H) [PMID 17145710, 17353931]; PRIM1 [PMID 14743216]